Reaction: PMF [side 1] + neokestose [side 2] = PMF [side 2] + neokestose [side 1]
Mass and charge balanced. Transport between compartments.

The same reaction in each source database:
- ModelSEED: H+ [inside] + 6G-kestotriose [outside] = H+ [outside] + 6G-kestotriose [inside]

Names: TRANS-RXNAVI-27596.ce.brachyexp.6G-KESTOTETRAOSE_6G-KESTOTETRAOSE

Source identifiers: ModelSEED rxn29828
MetaNetX MNXR179013
